Ephexin-1 (gene NGEF, UniProt Q8N5V2, HMDBP11508, locus 2q37); also called Eph-interacting exchange protein, Neuronal guanine nucleotide exchange factor

Organism: Homo sapiens
Location: Cytoplasm; Membrane; Cell projection; growth cone
General function: Involved in Rho guanyl-nucleotide exchange factor activity
Specific function: Acts as a guanine nucleotide exchange factor (GEF) which differentially activates the GTPases RHOA, RAC1 and CDC42. Plays a role in axon guidance regulating ephrin-induced growth cone collapse. Upon activation by ephrin through EPHA4, the GEF activity switches toward RHOA resulting in its activation. Activated RHOA promotes cone retraction at the expense of RAC1- and CDC42-stimulated growth cone extension
Domains: SH3_1 (PF00018), RhoGEF (PF00621)

Associated metabolites
Guanosine triphosphate; Guanosine diphosphate; Guanosine monophosphate

Gene Ontology
Component: cell part; intracellular
Function: rho guanyl-nucleotide exchange factor activity; ras guanyl-nucleotide exchange factor activity; small gtpase regulator activity; gtpase regulator activity; nucleoside-triphosphatase regulator activity; enzyme regulator activity
Process: regulation of rho protein signal transduction; regulation of ras protein signal transduction; biological regulation; regulation of small gtpase mediated signal transduction; regulation of signal transduction; regulation of cell communication; regulation of biological process; regulation of cellular process

References
PMID 15815621, PMID 15489334, PMID 10777665